A KEGG ortholog group

Pathways:
Cytokine-cytokine receptor interaction (map04060)
JAK-STAT signaling pathway (map04630)
Asthma (map05310)

Functional classification:
KEGG Orthology (KO) > Brite Hierarchies > Protein families: signaling and cellular processes > Cytokines and neuropeptides
Cytokines and neuropeptides > Cytokines > Interleukins

The ortholog described above: interleukin 9
KEGG ortholog K05432
Symbol: IL9

Genes in model organisms:
Homo sapiens (human): IL9
Mus musculus (house mouse): Il9
Rattus norvegicus (rat): Il9

Cross-references:
GO: 0005140

References:
Liao W et al. IL-2 family cytokines: new insights into the complex roles of IL-2 as a broad regulator of T helper cell differentiation. Curr Opin Immunol 23:598-604 (2011) doi:10.1016/j.coi.2011.08.003
